ADAMTS12
Organism: Homo sapiens
Identifier: P58397
Protein name: A disintegrin and metalloproteinase with thrombospondin motifs 12

Regulation collected from pathway and interaction resources:
1. AR (Androgen receptor) regulates transcription of ADAMTS12 [HTRIdb; PMID 20610535]
2. Binding partners, no direction known: COMP [HINT, IntAct; PMID 16611630, 18485748]

Intercellular roles and location: ecm, ecm regulator, extracellular, intracellular, receptor, secreted, secreted enzyme, secreted peptidase